MNXR137316: 3-ketoacyl-CoA thiolase, peroxisomal

Reaction: 3-keto-octanoyl-CoA + CoA = hexanoyl-CoA + acetyl-CoA
Not balanced or not checked.

The same reaction in each source database:
- ModelSEED rxn13055 (3-ketoacyl-CoA thiolase, peroxisomal; 3-ketoacyl-CoA thiolase; POT1_6): CoA + 3-keto-octanoyl-CoA = Acetyl-CoA + Hexanoyl-CoA
